DTX2 (Homo sapiens): relations recorded in Comparative Toxicogenomics Database

DTX2 is affected by 2-methylcholine [PMID 21179406]; Aflatoxin B2 alpha [PMID 30157460]; FR900359 [PMID 37730182]; aflatoxin B1 [PMID 27153756]; aristolochic acid A [PMID 33212167]; enzalutamide [PMID 30940724]; ethyl methanesulfonate [PMID 23649840]; ozone [PMID 35430440]; perfluorooctanoic acid [PMID 36326898]; sunitinib [PMID 31533062].